Reaction catalysed:
- hexadecanoyl-[ACP] + 2 reduced [2Fe-2S]-[ferredoxin] + O2 + 2 H(+) = (6Z)-hexadecenoyl-[ACP] + 2 oxidized [2Fe-2S]-[ferredoxin] + 2 H2O
Rhea reactions: hexadecanoyl-[ACP] + 2 reduced [2Fe-2S]-[ferredoxin] + O2 + 2 H(+) = (6Z)-hexadecenoyl-[ACP] + 2 oxidized [2Fe-2S]-[ferredoxin] + 2 H2O (RHEA:46416)
Cofactors recorded on its proteins: Fe(2+) (1)
Pathways recorded on its proteins:
- Lipid metabolism; fatty acid metabolism (1)

Swiss-Prot proteins (1 in 1 organisms):
- Thunbergia alata (Black-eyed Susan vine): Q41510

This is EC 1.14.19.26, acyl-[acyl-carrier-protein] 6-desaturase.
Class: Oxidoreductases (EC 1.-.-.-) > Acting on paired donors, with incorporation or reduction of molecular oxygen. The oxygen incorporated need not be derived from O2 (EC 1.14.-.-) > With oxidation of a pair of donors resulting in the reduction of molecular oxygen to two molecules of water (EC 1.14.19.-)
Comments:
- The enzyme, characterized from the endosperm of the plant Thunbergia alata (black-eyed Susan vine), introduces a cis double bond at carbon 6 of several saturated acyl-[acyl-carrier protein]s.
- It is most active with palmitoyl-[acyl-carrier protein] (16:0), but can also act on myristoyl-[acyl-carrier protein] (14:0) and stearoyl-[acyl-carrier protein] (18:0).
- The position of the double bond is determined by its distance from the carboxyl end of the fatty acid.
